NmlR - Pasteurellales
Pasteurellales, RegPrecise 3

Biological process: Carbonyl stress response
Effector: Diamide
Regulator family: MerR
Regulator type: Transcription factor
Regulation mode: activator
Genomes: Haemophilus influenzae Rd KW20 (3 genes); Mannheimia succiniciproducens MBEL55E (3 genes)
Most common sites: TTTAGAGTGAACTCTAAA, TTTAGAGTTCACTCTAAA, CTTAGAGTTTACTCTAAC, GTTAGAGTAAACTCTAAG

Regulated gene orthologs, most conserved first:
- adhC (S-(hydroxymethyl)glutathione dehydrogenase (EC 1.1.1.284)): 2 of 2 genomes (HI0185, MS1386)
- estD (S-formylglutathione hydrolase (EC 3.1.2.12)): 2 of 2 genomes (HI0184, MS1387)
- nmlR (Carbonyl stress transcriptional regulator, MerR family): 2 of 2 genomes (HI0186, MS1385)
